Gene cluster studied by experiment.
Organism: Clostridium acetobutylicum
Genome: NC_003030.1, 444719-451147
Loci: CA_C0382-CA_C0386; CelRCA-bglB-celC
Evidence: RT-PCR
PMID: 26691835

Genes in order:

CA_C0382 (levR), 1-2691 (-): transcription factor, HTH_11
CA_C0383, 2932-3252 (+): transporter, TC 4.A.3.1.3
CA_C0384 (licB), 3278-3586 (+): transporter, TC 4.A.3.2.8
CA_C0385, 3611-5020 (+): CAZyme, GH1
CA_C0386 (licC), 5077-6429 (+): transporter, TC 4.A.3.2.2

Name of this entry: cellobiose degradation locus of Clostridium acetobutylicum (PUL0195).